# L-tartrate/succinate antiporter
KEGG ortholog K11106
Symbol: ttdT

[Functional classification]
- KEGG Orthology (KO) > Brite Hierarchies > Protein families: signaling and cellular processes > Transporters
- Transporters > Other transporters > Electrochemical potential-driven transporters

[Genes in model organisms]
- Escherichia coli K-12 MG1655: ttdT

[Cross-references]
- COG: COG0471
- TC: 2.A.47.3.3

[References]
- Kim OB and Unden G. The L-tartrate/succinate antiporter TtdT (YgjE) of L-tartrate fermentation in Escherichia coli. J Bacteriol 189:1597-603 (2007) doi:10.1128/JB.01402-06
